A compound (part 1 of 2)

Properties
- Formula: C10H15N5O10P2
- Exact mass: 427.0294
- Mol weight: 427.20

Reactions
- 16 ATP + 16 H2O + 8 Reduced ferredoxin <=> 8 e- + 16 Orthophosphate + 16 this compound + 8 Oxidized ferredoxin (R00002, EC 1.18.6.1)
- 4 ATP + 2 Phosphorylase b <=> 4 this compound + Phosphorylase a (R00076, EC 2.7.11.19)
- ATP + H2O <=> this compound + Orthophosphate (R00086, EC 3.6.1.15, 3.6.1.5)
- ATP + NAD+ <=> this compound + NADP+ (R00104, EC 2.7.1.23)
- ATP + NADH <=> this compound + NADPH (R00105, EC 2.7.1.86)
- this compound + H2O <=> AMP + Orthophosphate (R00122, EC 3.6.1.5)
- this compound + H2O <=> IDP + Ammonia (R00123, EC 3.5.4.17, 3.5.4.7)
- ATP + this compound <=> this compound + ATP (R00124, EC 2.7.4.6)
- P1,P4-Bis(5'-adenosyl)tetraphosphate + H2O <=> 2 this compound (R00125, EC 3.6.1.41)
- this compound + ATP <=> Orthophosphate + P1,P4-Bis(5'-adenosyl)tetraphosphate (R00126, EC 2.7.7.53)
- ATP + AMP <=> 2 this compound (R00127, EC 2.7.4.3)
- ATP + (6S)-6beta-Hydroxy-1,4,5,6-tetrahydronicotinamide-adenine dinucleotide <=> this compound + Orthophosphate + NADH (R00129, EC 4.2.1.93)
- ATP + Dephospho-CoA <=> this compound + CoA (R00130, EC 2.7.1.24)
- 2'-Deoxy-5-hydroxymethylcytidine-5'-diphosphate + ATP <=> 2'-Deoxy-5-hydroxymethylcytidine-5'-triphosphate + this compound (R00139, EC 2.7.4.6)
- 2'-Deoxy-5-hydroxymethylcytidine-5'-diphosphate + this compound <=> 5-Hydroxymethyldeoxycytidylate + ATP (R00140, EC 2.7.4.12)
- ATP + Ammonia <=> this compound + Phosphoramidate (R00141, EC 2.7.3.8)
- 2 ATP + Ammonia + CO2 + H2O <=> 2 this compound + Orthophosphate + Carbamoyl phosphate (R00149, EC 6.3.4.16)
- ATP + Ammonia + HCO3- <=> this compound + Carbamoyl phosphate + H2O (R00150, EC 2.7.2.2)
- ATP + UDP <=> this compound + UTP (R00156, EC 2.7.4.6)
- UTP + AMP <=> UDP + this compound (R00157, EC 2.7.4.10)
- ATP + UMP <=> this compound + UDP (R00158, EC 2.7.4.14, 2.7.4.22)
- ATP + Protein <=> this compound + Phosphoprotein (R00162, EC 2.7.11.1, 2.7.11.10)
- ATP + Pyridoxal <=> this compound + Pyridoxal phosphate (R00174, EC 2.7.1.35)
- ATP + Adenosine <=> this compound + AMP (R00185, EC 2.7.1.20, 2.7.1.74)
- P1,P3-Bis(5'-adenosyl) triphosphate + H2O <=> this compound + AMP (R00187, EC 3.6.1.29)
- ATP + Pyruvate <=> this compound + Phosphoenolpyruvate (R00200, EC 2.7.1.40)
- ATP + Acetate + CoA <=> this compound + Acetyl-CoA + Orthophosphate (R00229, EC 6.2.1.13)
- ATP + L-Glutamate <=> this compound + L-Glutamyl 5-phosphate (R00239, EC 2.7.2.11)
- ATP + 5-Oxoproline + 2 H2O <=> this compound + Orthophosphate + L-Glutamate (R00251, EC 3.5.2.9)
- ATP + L-Glutamate + Ammonia <=> this compound + Orthophosphate + L-Glutamine (R00253, EC 6.3.1.2)
- Acceptor + Ammonia + H2O + 2 Orthophosphate + 2 this compound <=> Hydroxylamine + Reduced acceptor + 2 ATP + 2 H2O (R00283, EC 1.3.7.8, 1.3.99.15)
- ATP + D-Glucose <=> this compound + D-Glucose 6-phosphate (R00299, EC 2.7.1.1, 2.7.1.2)
- ATP + Acetate <=> this compound + Acetyl phosphate (R00315, EC 2.7.2.1, 2.7.2.15)
- ATP + GDP <=> this compound + GTP (R00330, EC 2.7.4.6)
- ATP + NDP <=> this compound + Nucleoside triphosphate (R00331, EC 2.7.4.6)
- ATP + GMP <=> this compound + GDP (R00332, EC 2.7.4.8)
- Nucleoside triphosphate + AMP <=> NDP + this compound (R00333, EC 2.7.4.10)
- ATP + Nucleoside phosphate <=> this compound + NDP (R00334, EC 2.7.4.4)
- ATP + Oxaloacetate <=> this compound + Phosphoenolpyruvate + CO2 (R00341, EC 4.1.1.49)
- ATP + Pyruvate + HCO3- <=> this compound + Orthophosphate + Oxaloacetate (R00344, EC 6.4.1.1)
- ATP + Citrate + CoA <=> this compound + Orthophosphate + Acetyl-CoA + Oxaloacetate (R00352, EC 2.3.3.8)
- ATP + Succinate + CoA <=> this compound + Orthophosphate + Succinyl-CoA (R00405, EC 6.2.1.5)
- RNA + Orthophosphate <=> RNA + this compound (R00437, EC 2.7.7.8)
- ATP + L-Aspartate <=> this compound + 4-Phospho-L-aspartate (R00480, EC 2.7.2.4)
- ATP + L-Aspartate + Ammonia <=> this compound + Orthophosphate + L-Asparagine (R00482, EC 6.3.1.4)
- ATP + gamma-L-Glutamyl-L-cysteine + Glycine <=> this compound + Orthophosphate + Glutathione (R00497, EC 6.3.2.3)
- ATP + Adenylyl sulfate <=> this compound + 3'-Phosphoadenylyl sulfate (R00509, EC 2.7.1.25)
- ATP + CMP <=> this compound + CDP (R00512, EC 2.7.4.14, 2.7.4.25)
- ATP + Cytidine <=> this compound + CMP (R00513, EC 2.7.1.213, 2.7.1.48)
- ATP + Formate <=> this compound + Formyl phosphate (R00518, EC 2.7.2.6)
- this compound + Sulfate <=> Orthophosphate + Adenylyl sulfate (R00530, EC 2.7.7.5)
- ATP + Riboflavin <=> this compound + FMN (R00549, EC 2.7.1.26)
- ATP + L-Arginine <=> this compound + L-Arginine phosphate (R00554, EC 2.7.3.3)
- ATP + CDP <=> this compound + CTP (R00570, EC 2.7.4.6)
- ATP + UTP + Ammonia <=> this compound + Orthophosphate + CTP (R00571, EC 6.3.4.2)
- ATP + UTP + L-Glutamine + H2O <=> this compound + Orthophosphate + CTP + L-Glutamate (R00573, EC 6.3.4.2)
- 2 ATP + L-Glutamine + HCO3- + H2O <=> 2 this compound + Orthophosphate + L-Glutamate + Carbamoyl phosphate (R00575, EC 6.3.5.5)
- ATP + Thiamin diphosphate <=> this compound + Thiamin triphosphate (R00616, EC 2.7.4.15)
- ATP + Thiamin monophosphate <=> this compound + Thiamin diphosphate (R00617, EC 2.7.4.16)
- ATP + IDP <=> this compound + ITP (R00722, EC 2.7.4.6)
- ATP + Acetyl-CoA + HCO3- <=> this compound + Orthophosphate + Malonyl-CoA (R00742, EC 6.4.1.2)
- ATP + D-Fructose 6-phosphate <=> this compound + D-Fructose 1,6-bisphosphate (R00756, EC 2.7.1.11)
- ATP + D-Fructose <=> this compound + D-Fructose 6-phosphate (R00760, EC 2.7.1.1, 2.7.1.4)
- ATP + Urea + HCO3- <=> this compound + Orthophosphate + Urea-1-carboxylate (R00774, EC 6.3.4.6)
- ATP + Glycerol <=> this compound + sn-Glycerol 3-phosphate (R00847, EC 2.7.1.30)
- ATP + D-Fructose <=> this compound + D-Fructose 1-phosphate (R00866, EC 2.7.1.3)
- ATP + D-Fructose <=> this compound + beta-D-Fructose 6-phosphate (R00867, EC 2.7.1.1, 2.7.1.4)
- ATP + L-Glutamate + L-Cysteine <=> this compound + Orthophosphate + gamma-L-Glutamyl-L-cysteine (R00894, EC 6.3.2.2)
- ATP + L-Lysine + beta-Alanine <=> this compound + Orthophosphate + beta-Alanyl-L-lysine (R00910, EC 6.3.2.11)
- ATP + L-Arginine + beta-Alanine <=> this compound + Orthophosphate + beta-Alanyl-L-arginine (R00912, EC 6.3.2.11)
- ATP + Propanoate + CoA <=> this compound + Orthophosphate + Propanoyl-CoA (R00920, EC 6.2.1.13)
- ATP + Tetrahydrofolate + L-Glutamate <=> this compound + Orthophosphate + THF-L-glutamate (R00942, EC 6.3.2.17)
- Tetrahydrofolate + Formate + ATP <=> this compound + Orthophosphate + 10-Formyltetrahydrofolate (R00943, EC 6.3.4.3)
- ATP + D-Glucose 1-phosphate <=> this compound + alpha-D-Glucose 1,6-bisphosphate (R00949, EC 2.7.1.10)
- ATP + Uridine <=> this compound + UMP (R00964, EC 2.7.1.213, 2.7.1.48)
- ATP + Glycerone <=> this compound + Glycerone phosphate (R01011, EC 2.7.1.29)
- ATP + Choline <=> this compound + Choline phosphate (R01021, EC 2.7.1.32)
- ATP + D-Ribose 5-phosphate <=> this compound + D-Ribose 1,5-bisphosphate (R01050, EC 2.7.1.18)
- ATP + D-Ribose <=> this compound + D-Ribose 5-phosphate (R01051, EC 2.7.1.15)
- this compound + D-Ribose 5-phosphate <=> Orthophosphate + ADP-ribose (R01052, EC 2.7.7.35)
- ATP + D-Ribose 5-phosphate + Ammonia <=> this compound + Orthophosphate + 5-Phosphoribosylamine (R01053, EC 6.3.4.7)
- ATP + D-Glyceraldehyde <=> this compound + D-Glyceraldehyde 3-phosphate (R01059, EC 2.7.1.28)
- ATP + alpha-D-Galactose <=> this compound + alpha-D-Galactose 1-phosphate (R01092, EC 2.7.1.6)
- ATP + (R)-5-Diphosphomevalonate <=> this compound + Orthophosphate + Isopentenyl diphosphate + CO2 (R01121, EC 4.1.1.33)
- ATP + Inosine <=> this compound + IMP (R01131, EC 2.7.1.73)
- ATP + dADP <=> this compound + dATP (R01137, EC 2.7.4.6)
- ATP + 2 D-Alanine <=> this compound + Orthophosphate + D-Alanyl-D-alanine (R01150, EC 6.3.2.4)
- ATP + L-Histidine + beta-Alanine <=> this compound + Orthophosphate + Carnosine (R01164, EC 6.3.2.11)
- ATP + N-Acetyl-D-glucosamine <=> this compound + N-Acetyl-D-glucosamine 6-phosphate (R01201, EC 2.7.1.59)
- ATP + Guanosine <=> this compound + GMP (R01228, EC 2.7.1.73)
- ATP + (S)-Malate + CoA <=> this compound + Orthophosphate + L-Malyl-CoA (R01256, EC 6.2.1.9)
- ATP + Citrate + CoA <=> this compound + Orthophosphate + (3S)-Citryl-CoA (R01322, EC 6.2.1.18)
- ATP + D-Mannose <=> this compound + D-Mannose 6-phosphate (R01326, EC 2.7.1.1, 2.7.1.7)
- ATP + Propanoate <=> this compound + Propanoyl phosphate (R01353, EC 2.7.2.1, 2.7.2.15)
- ATP + Carbamate <=> this compound + Carbamoyl phosphate (R01395, EC 2.7.2.2, 6.3.5.5)
- ATP + Agmatine <=> this compound + Phosphoagmatine (R01417, EC 2.7.3.10)
- ATP + Cellobiose <=> this compound + 6-Phospho-beta-D-glucosyl-(1,4)-D-glucose (R01441, EC 2.7.1.85)
- ATP + Ethanolamine <=> this compound + Ethanolamine phosphate (R01468, EC 2.7.1.82)
- ATP + D-Glucuronate <=> this compound + D-Glucuronate 1-phosphate (R01476, EC 2.7.1.43)
- ATP + N-Acylsphingosine <=> this compound + Ceramide 1-phosphate (R01495, EC 2.7.1.138)
- ATP + 3-Phospho-D-glycerate <=> this compound + 3-Phospho-D-glyceroyl phosphate (R01512, EC 2.7.2.3)
- ATP + D-Glycerate <=> this compound + 3-Phospho-D-glycerate (R01514, EC 2.7.1.31)
- ATP + D-Ribulose 5-phosphate <=> this compound + D-Ribulose 1,5-bisphosphate (R01523, EC 2.7.1.19)
- ATP + D-Ribulose <=> this compound + D-Ribulose 5-phosphate (R01526, EC 2.7.1.16, 2.7.1.47)
- ATP + 2-Dehydro-3-deoxy-D-gluconate <=> this compound + 2-Dehydro-3-deoxy-6-phospho-D-gluconate (R01541, EC 2.7.1.178, 2.7.1.45)
- ATP + dAMP <=> this compound + dADP (R01547, EC 2.7.4.11, 2.7.4.3)
- ATP + Thymidine <=> this compound + dTMP (R01567, EC 2.7.1.145, 2.7.1.21)
- this compound + Thymidine <=> AMP + dTMP (R01568, EC 2.7.1.118)
- ATP + D-Arabinose <=> this compound + D-Arabinose 5-phosphate (R01573, EC 2.7.1.54)
- ATP + L-Glutamate + Methylamine <=> this compound + Orthophosphate + N5-Methyl-L-glutamine (R01585, EC 6.3.4.12)
- ATP + beta-D-Glucose <=> this compound + beta-D-Glucose 6-phosphate (R01600, EC 2.7.1.1, 2.7.1.2)
- ATP + D-Xylulose <=> this compound + D-Xylulose 5-phosphate (R01639, EC 2.7.1.17)
- ATP + 10-Formyltetrahydrofolate + L-Glutamate <=> this compound + Orthophosphate + (6R)-10-Formyltetrahydropteroyldiglutamate (R01654, EC 6.3.2.12, 6.3.2.17)
- ATP + dCMP <=> this compound + dCDP (R01665, EC 2.7.4.14, 2.7.4.25)
- ATP + Deoxycytidine <=> this compound + dCMP (R01666, EC 2.7.1.145, 2.7.1.213)
- ATP + Butanoic acid <=> this compound + Butanoylphosphate (R01688, EC 2.7.2.7)
- Nicotinate D-ribonucleotide + Diphosphate + this compound + Orthophosphate <=> Nicotinate + 5-Phospho-alpha-D-ribose 1-diphosphate + ATP + H2O + H+ (R01724, EC 6.3.4.21)
- ATP + D-Gluconic acid <=> this compound + 6-Phospho-D-gluconate (R01737, EC 2.7.1.12)
- ATP + L-Arabinose <=> this compound + beta-L-Arabinose 1-phosphate (R01754, EC 2.7.1.46)
- ATP + L-Homoserine <=> this compound + O-Phospho-L-homoserine (R01771, EC 2.7.1.39)
- ATP + alpha-D-Glucose <=> this compound + alpha-D-Glucose 6-phosphate (R01786, EC 2.7.1.1, 2.7.1.2)
- ATP + Sedoheptulose 7-phosphate <=> this compound + Sedoheptulose 1,7-bisphosphate (R01843, EC 2.7.1.11)
- ATP + Sedoheptulose <=> this compound + Sedoheptulose 7-phosphate (R01844, EC 2.7.1.14)
- ATP + dGDP <=> this compound + dGTP (R01857, EC 2.7.4.6)
- ATP + Propanoyl-CoA + HCO3- <=> this compound + Orthophosphate + (S)-Methylmalonyl-CoA (R01859, EC 6.4.1.3)
- ATP + Creatine <=> this compound + Phosphocreatine (R01881, EC 2.7.3.2)
- ATP + Kanamycin A <=> this compound + Kanamycin A 3'-phosphate (R01888, EC 2.7.1.95)
- ATP + L-Xylulose <=> this compound + L-Xylulose 5-phosphate (R01901, EC 2.7.1.53)
- ATP + L-Xylulose <=> this compound + L-Xylulose 1-phosphate (R01902, EC 2.7.1.5)
- ATP + Pyridoxine <=> this compound + Pyridoxine phosphate (R01909, EC 2.7.1.35)
- ATP + Glutathione + Spermidine <=> this compound + Orthophosphate + Glutathionylspermidine (R01917, EC 6.3.1.8, 6.3.1.9)
- Sphingosine + ATP <=> Sphingosine 1-phosphate + this compound (R01926, EC 2.7.1.91)
- ATP + D-Glucosamine <=> this compound + D-Glucosamine 6-phosphate (R01961, EC 2.7.1.1, 2.7.1.8)
- ATP + Deoxyguanosine <=> this compound + dGMP (R01967, EC 2.7.1.113, 2.7.1.145)
- ATP + D-Galacturonate <=> this compound + 1-Phospho-alpha-D-galacturonate (R01980, EC 2.7.1.44)
- ATP + L-Histidine + 4-Aminobutanoate <=> this compound + Orthophosphate + Homocarnosine (R01991, EC 6.3.2.11)
- dADP + Thioredoxin disulfide + H2O <=> Thioredoxin + this compound (R02017, EC 1.17.4.1)
- ATP + D-Fructose 1-phosphate <=> this compound + beta-D-Fructose 1,6-bisphosphate (R02071, EC 2.7.1.56)
- ATP + Deoxyadenosine <=> this compound + dAMP (R02089, EC 2.7.1.145, 2.7.1.76)
- ATP + dGMP <=> this compound + dGDP (R02090, EC 2.7.4.12, 2.7.4.8)
- ATP + dTDP <=> this compound + dTTP (R02093, EC 2.7.4.6)
- ATP + dTMP <=> this compound + dTDP (R02094, EC 2.7.4.12, 2.7.4.9)
- ATP + dUMP <=> this compound + dUDP (R02098, EC 2.7.4.4, 2.7.4.9)
- ATP + Deoxyuridine <=> this compound + dUMP (R02099, EC 2.7.1.145, 2.7.1.21)
- ATP + Thiamine <=> this compound + Thiamin monophosphate (R02134, EC 2.7.1.89)
- ATP + Xylitol <=> this compound + Xylitol 5-phosphate (R02136, EC 2.7.1.122)
- ATP + Polyphosphate <=> this compound + Polyphosphate (R02184, EC 2.7.4.1)
- ATP + Streptomycin <=> this compound + Streptomycin 6-phosphate (R02225, EC 2.7.1.72)
- ATP + Streptomycin <=> this compound + Streptomycin 3''-phosphate (R02227, EC 2.7.1.87)
- ATP + Dihydropteroate + L-Glutamate <=> this compound + Orthophosphate + Dihydrofolate (R02237, EC 6.3.2.12, 6.3.2.17)
- ATP + Formate + Dihydrofolate <=> this compound + Orthophosphate + 10-Formyldihydrofolate (R02238, EC 6.3.4.17)
- ATP + 1,2-Diacyl-sn-glycerol <=> this compound + Phosphatidate (R02240, EC 2.7.1.107)
- ATP + (R)-Mevalonate <=> this compound + (R)-5-Phosphomevalonate (R02245, EC 2.7.1.36)
- ATP + Folinic acid + H+ <=> this compound + Orthophosphate + 5,10-Methenyltetrahydrofolate (R02301, EC 6.3.3.2)
- ATP + trans,trans-Farnesyl diphosphate <=> this compound + Farnesyl triphosphate (R02303, EC 2.7.4.18)
- ATP + Nicotinamide-beta-riboside <=> this compound + Nicotinamide D-ribonucleotide (R02324, EC 2.7.1.22)
- ATP + dCDP <=> this compound + dCTP (R02326, EC 2.7.4.6)
- ATP + dUDP <=> this compound + dUTP (R02331, EC 2.7.4.6)
- ATP + Glutarate + CoA <=> this compound + Orthophosphate + Glutaryl-CoA (R02402, EC 6.2.1.6)
- ATP + Itaconate + CoA <=> this compound + Orthophosphate + Itaconyl-CoA (R02404, EC 6.2.1.5)
- ATP + Shikimate <=> this compound + Shikimate 3-phosphate (R02412, EC 2.7.1.71)
- ADP-glucose + Protein <=> this compound + alpha-D-Glucosyl-protein (R02420, EC 2.4.1.113)
- ADP-glucose + Amylose <=> this compound + Amylose (R02421, EC 2.4.1.21, 2.4.1.242)
- ATP + Erythritol <=> this compound + D-Erythritol 4-phosphate (R02430, EC 2.7.1.27)
- ATP + L-Ribulose <=> this compound + L-Ribulose 5-phosphate (R02439, EC 2.7.1.16)
- Benzoyl-CoA + Reduced ferredoxin + 2 ATP + 2 H2O <=> Cyclohexa-1,5-diene-1-carbonyl-CoA + Oxidized ferredoxin + 2 Orthophosphate + 2 this compound (R02451, EC 1.3.7.8)
- ATP + Pyridoxamine <=> this compound + Pyridoxamine phosphate (R02493, EC 2.7.1.35)
- ATP + Guanidinoacetate <=> this compound + Phosphoguanidinoacetate (R02575, EC 2.7.3.1)
- ATP + Protein tyrosine <=> this compound + Protein tyrosine phosphate (R02584, EC 2.7.10.1, 2.7.10.2)
- ATP + Protein histidine <=> this compound + Protein N(pi)-phospho-L-histidine (R02625, EC 2.7.13.1)
- ATP + Protein histidine <=> this compound + Protein N(tau)-phospho-L-histidine (R02626, EC 2.7.13.2)
- ATP + N-Acetyl-L-glutamate <=> this compound + N-Acetyl-L-glutamate 5-phosphate (R02649, EC 2.7.2.8)
- ATP + N-Acyl-D-mannosamine <=> this compound + N-Acyl-D-mannosamine 6-phosphate (R02650, EC 2.7.1.60)
- ATP + 2-Keto-D-gluconic acid <=> this compound + 6-Phospho-2-dehydro-D-gluconate (R02658, EC 2.7.1.13)
- 2-Phospho-D-glycerate + ATP <=> 2,3-Bisphospho-D-glycerate + this compound (R02664, EC 2.7.2.16)
- ATP + N-Acetyl-D-mannosamine <=> this compound + N-Acetyl-D-mannosamine 6-phosphate (R02705, EC 2.7.1.60)
- ATP + beta-D-Fructose 6-phosphate <=> this compound + beta-D-Fructose 2,6-bisphosphate (R02732, EC 2.7.1.105)
- ATP + gamma-L-Glutamyl-L-cysteine + beta-Alanine <=> this compound + Orthophosphate + gamma-L-Glutamyl-L-cysteinyl-beta-alanine (R02741, EC 6.3.2.23)
- 2-Deoxy-D-ribose 5-phosphate + this compound <=> Deoxyribose + ATP (R02750, EC 2.7.1.15, 2.7.1.229)
- ATP + 1-Acylglycerol <=> this compound + 1-Acyl-sn-glycerol 3-phosphate (R02757, EC 2.7.1.94)
- ATP + 2-Acylglycerol <=> this compound + 2-Acyl-sn-glycerol 3-phosphate (R02758, EC 2.7.1.94)
- ATP + UDP-N-acetylmuramoyl-L-alanine + D-Glutamate <=> this compound + Orthophosphate + UDP-N-acetylmuramoyl-L-alanyl-D-glutamate (R02783, EC 6.3.2.9)
- ATP + UDP-N-acetylmuramoyl-L-alanyl-D-glutamate + L-Lysine <=> this compound + Orthophosphate + UDP-N-acetylmuramoyl-L-alanyl-gamma-D-glutamyl-L-lysine (R02786, EC 6.3.2.7)
- ATP + UDP-N-acetylmuramoyl-L-alanyl-D-glutamate + meso-2,6-Diaminoheptanedioate <=> this compound + Orthophosphate + UDP-N-acetylmuramoyl-L-alanyl-gamma-D-glutamyl-meso-2,6-diaminopimelate (R02788, EC 6.3.2.13)
- ATP + D-Hexose <=> this compound + D-Hexose 6-phosphate (R02848, EC 2.7.1.1)
- ATP + D-Sorbitol <=> this compound + Sorbitol 6-phosphate (R02865, EC 2.7.1.1)
- ATP + Caldesmon <=> this compound + Caldesmon phosphate (R02884, EC 2.7.11.17)
- ATP + Rhodopsin <=> this compound + Phosphorhodopsin (R02903, EC 2.7.11.14)
- ATP + D-Tagatose <=> this compound + D-Tagatose 6-phosphate (R02927, EC 2.7.1.101)
- ATP + L-Glutamate + Ethylamine <=> this compound + Orthophosphate + N5-Ethyl-L-glutamine (R02929, EC 6.3.1.6)
- ATP + Pantetheine <=> this compound + Pantetheine 4'-phosphate (R02971, EC 2.7.1.33, 2.7.1.34)
- ATP + Sphinganine <=> this compound + Sphinganine 1-phosphate (R02976, EC 2.7.1.91)
- ATP + Tropomyosin <=> this compound + O-Phosphotropomyosin (R02980, EC 2.7.11.28)
- ATP + L-Rhamnulose <=> this compound + L-Rhamnulose 1-phosphate (R03014, EC 2.7.1.5)
- ATP + Pantothenate <=> this compound + D-4'-Phosphopantothenate (R03018, EC 2.7.1.33)
- ATP + Indole-3-acetate + L-Lysine <=> this compound + Orthophosphate + N(6)-[(Indol-3-yl)acetyl]-L-lysine (R03095, EC 6.3.2.20)
- this compound + alpha-D-Aldose 1-phosphate <=> Orthophosphate + ADP-aldose (R03142, EC 2.7.7.36)
- ATP + Myosin light chain <=> this compound + Myosin light chain phosphate (R03150, EC 2.7.11.18)
- 3-Hydroxypropionyl-CoA + Orthophosphate + this compound <=> 3-Hydroxypropanoate + CoA + ATP (R03157, EC 6.2.1.-)
- ATP + L-Fucose <=> this compound + L-Fucose 1-phosphate (R03161, EC 2.7.1.52)
- ATP + 7,8-Diaminononanoate + CO2 <=> this compound + Orthophosphate + Dethiobiotin (R03182, EC 6.3.3.3)
- ATP + N-Methylhydantoin + 2 H2O <=> this compound + Orthophosphate + N-Carbamoylsarcosine (R03187, EC 3.5.2.14)
- ATP + UDP-N-acetylmuramate + L-Alanine <=> this compound + Orthophosphate + UDP-N-acetylmuramoyl-L-alanine (R03193, EC 6.3.2.8)
- D-Tagatose 6-phosphate + ATP <=> D-Tagatose 1,6-bisphosphate + this compound (R03236, EC 2.7.1.11, 2.7.1.144)
- ATP + L-Fuculose <=> this compound + L-Fuculose 1-phosphate (R03241, EC 2.7.1.51)
- ATP + (R)-5-Phosphomevalonate <=> this compound + (R)-5-Diphosphomevalonate (R03245, EC 2.7.4.2)
- ATP + beta-Adrenergic receptor <=> this compound + Phospho-beta-adrenergic receptor (R03274, EC 2.7.11.15)
- ATP + N(pi)-Methyl-L-histidine + beta-Alanine <=> this compound + Orthophosphate + beta-Alanyl-N(pi)-methyl-L-histidine (R03286, EC 6.3.2.11)
- 2,3-Bisphospho-D-glycerate + ATP <=> Cyclic 2,3-bisphospho-D-glycerate + this compound + Orthophosphate (R03298, EC 6.5.1.9)
- ATP + Pseudouridine <=> this compound + Pseudouridine 5'-phosphate (R03315, EC 2.7.1.83)
- Nicotinate D-ribonucleotide + this compound <=> Nicotinate D-ribonucleoside + ATP (R03347, EC 2.7.1.173)
- ATP + 1-Phosphatidyl-D-myo-inositol <=> this compound + 1-Phosphatidyl-1D-myo-inositol 4-phosphate (R03361, EC 2.7.1.67)
- ATP + 1-Phosphatidyl-D-myo-inositol <=> this compound + 1-Phosphatidyl-1D-myo-inositol 3-phosphate (R03362, EC 2.7.1.137, 2.7.1.154)
- ATP + 1-Amino-1-deoxy-scyllo-inositol <=> this compound + 1-Amino-1-deoxy-scyllo-inositol 4-phosphate (R03384, EC 2.7.1.65)
- ATP + 2-Dehydro-3-deoxy-D-galactonate <=> this compound + 2-Dehydro-3-deoxy-6-phospho-D-galactonate (R03387, EC 2.7.1.178, 2.7.1.58)
- ATP + Dihydrostreptomycin 6-phosphate <=> this compound + Dihydrostreptomycin 3'alpha,6-bisphosphate (R03395, EC 2.7.1.88)
- ATP + 1D-myo-Inositol 1,3,4-trisphosphate <=> this compound + 1D-myo-Inositol 1,3,4,5-tetrakisphosphate (R03428, EC 2.7.1.159)
- ATP + 1D-myo-Inositol 1,3,4-trisphosphate <=> this compound + 1D-myo-Inositol 1,3,4,6-tetrakisphosphate (R03429, EC 2.7.1.159)
- ATP + D-myo-Inositol 1,4,5-trisphosphate <=> this compound + 1D-myo-Inositol 1,3,4,5-tetrakisphosphate (R03433, EC 2.7.1.127)
- ATP + [Pyruvate dehydrogenase (acetyl-transferring)] <=> this compound + [Pyruvate dehydrogenase (acetyl-transferring)] phosphate (R03449, EC 2.7.11.2)
- ATP + 1-Phosphatidyl-1D-myo-inositol 4-phosphate <=> this compound + 1-Phosphatidyl-D-myo-inositol 4,5-bisphosphate (R03469, EC 2.7.1.68)
- ATP + 4-Amino-5-hydroxymethyl-2-methylpyrimidine <=> this compound + 4-Amino-2-methyl-5-(phosphooxymethyl)pyrimidine (R03471, EC 2.7.1.49)
- Adenylyl-[L-glutamate:ammonia ligase (ADP-forming)] + Orthophosphate <=> this compound + [L-Glutamate:ammonia ligase (ADP-forming)] (R03474, EC 2.7.7.89)
- ATP + 1D-myo-Inositol 1,3,4,6-tetrakisphosphate <=> this compound + 1D-myo-Inositol 1,3,4,5,6-pentakisphosphate (R03478, EC 2.7.1.140)
- ATP + 1D-myo-Inositol 3,4,5,6-tetrakisphosphate <=> this compound + 1D-myo-Inositol 1,3,4,5,6-pentakisphosphate (R03479, EC 2.7.1.134)
- ATP + Geranoyl-CoA + HCO3- <=> this compound + Orthophosphate + 3-(4-Methylpent-3-en-1-yl)pent-2-enedioyl-CoA (R03494, EC 6.4.1.5)
- ATP + [3-Methyl-2-oxobutanoate dehydrogenase (2-methylpropanoyl-transferring)] <=> this compound + [3-Methyl-2-oxobutanoate dehydrogenase (2-methylpropanoyl-transferring)] phosphate (R03516, EC 2.7.11.4)
- ATP + dIDP <=> this compound + dITP (R03530, EC 2.7.4.6)
- ATP + D-Allose <=> this compound + D-Allose 6-phosphate (R03576, EC 2.7.1.55)
- ATP + Viomycin <=> this compound + O-Phosphoviomycin (R03607, EC 2.7.1.103)
- ATP + Protamine <=> this compound + O-Phosphoprotamine (R03632, EC 2.7.11.1)
- ATP + D-Lombricine <=> this compound + N-Phospho-D-lombricine (R03691, EC 2.7.3.5)
- ATP + tau-Protein <=> this compound + O-Phospho-tau-protein (R03744, EC 2.7.11.26)
- ATP + Acylglycerol <=> this compound + Acyl-sn-glycerol 3-phosphate (R03754, EC 2.7.1.94)
- ATP + D-Hamamelose <=> this compound + D-Hamamelose 2(1)-phosphate (R03766, EC 2.7.1.102)
- ATP + Hygromycin B <=> this compound + 7''-O-Phosphohygromycin (R03770, EC 2.7.1.119)
- ATP + Oleandomycin <=> this compound + Oleandomycin 2'-O-phosphate (R03780, EC 2.7.1.136)
- ATP + Taurocyamine <=> this compound + N-Phosphotaurocyamine (R03785, EC 2.7.3.4)
- ATP + Sedoheptulose <=> this compound + Sedoheptulose 1-phosphate (R03819, EC 2.7.1.3)
- ATP + Glutathionylspermidine + Glutathione <=> this compound + Orthophosphate + Trypanothione (R03822, EC 6.3.1.9)
- ATP + 5'-Dephospho-DNA <=> this compound + 5'-Phospho-DNA (R03840, EC 2.7.1.78)
- ATP + Protoporphyrin + Magnesium cation + H2O <=> this compound + Orthophosphate + Magnesium protoporphyrin + 2 H+ (R03877, EC 6.6.1.1)
- Glutaminyl-tRNA + L-Glutamate + Orthophosphate + this compound <=> L-Glutamyl-tRNA(Gln) + L-Glutamine + ATP + H2O (R03905, EC 6.3.5.7)
- ATP + beta-D-Fructose <=> this compound + beta-D-Fructose 6-phosphate (R03920, EC 2.7.1.1, 2.7.1.4)
- ATP + Hypotaurocyamine <=> this compound + N-Phosphohypotaurocyamine (R03939, EC 2.7.3.6)
- ATP + O-Alkylglycerone <=> this compound + O-Alkylglycerone phosphate (R03944, EC 2.7.1.84)
- ATP + 2-Methylpropanoate <=> this compound + 2-Methylpropanoyl phosphate (R04002, EC 2.7.2.14)
- ATP + Myosin heavy chain <=> this compound + Myosin heavy-chain phosphate (R04023, EC 2.7.11.7)
- ATP + Imidazole-4-acetate + 5-Phospho-alpha-D-ribose 1-diphosphate + H2O <=> this compound + Orthophosphate + 1-(5-Phosphoribosyl)imidazole-4-acetate + Diphosphate (R04068, EC 6.3.4.8)
- ATP + 1-Alkyl-sn-glycerol <=> this compound + 1-Alkyl-sn-glycero-3-phosphate (R04126, EC 2.7.1.93)
- ATP + 3-Methylcrotonyl-CoA + HCO3- <=> this compound + Orthophosphate + 3-Methylglutaconyl-CoA (R04138, EC 6.4.1.4)
- ATP + 5-Methylthio-D-ribose <=> this compound + S-Methyl-5-thio-D-ribose 1-phosphate (R04143, EC 2.7.1.100)
- ATP + 5-Phosphoribosylamine + Glycine <=> this compound + Orthophosphate + 5'-Phosphoribosylglycinamide (R04144, EC 6.3.4.13)
- ATP + 2-(Formamido)-N1-(5'-phosphoribosyl)acetamidine <=> this compound + Orthophosphate + Aminoimidazole ribotide (R04208, EC 6.3.3.1)
- L-Asparaginyl-tRNA(Asn) + L-Glutamate + Orthophosphate + this compound <=> L-Aspartyl-tRNA(Asn) + L-Glutamine + ATP + H2O (R04212, EC 6.3.5.6)
- ATP + Deoxy-5-methylcytidylate <=> this compound + 5-Methyldeoxycytidine diphosphate (R04235, EC 2.7.4.19)
- ATP + THF-polyglutamate(n) + L-Glutamate <=> this compound + Orthophosphate + THF-polyglutamate(n+1) (R04241, EC 6.3.2.17)
- ATP + Deoxynucleoside 5'-phosphate <=> this compound + 2'-Deoxyribonucleoside diphosphate (R04267, EC 2.7.4.13)
- ATP + [Tyrosine-3-monoxygenase] <=> this compound + Phospho-[tyrosine-3-monoxygenase] (R04275, EC 2.7.11.6)
- ATP + [DNA-directed RNA polymerase] <=> this compound + Phospho-[DNA-directed RNA polymerase] (R04358, EC 2.7.11.23)
- ATP + D-Alanine + Alanyl-poly(glycerolphosphate) <=> this compound + Orthophosphate + D-Alanyl-alanyl-poly(glycerolphosphate) (R04369, EC 6.3.2.16)
- ATP + Holo-[carboxylase] + HCO3- <=> this compound + Orthophosphate + Carboxybiotin-carboxyl-carrier protein (R04385, EC 6.3.4.14)
- ATP + Guanidinoethyl methyl phosphate <=> this compound + N'-Phosphoguanidinoethyl methyl phosphate (R04388, EC 2.7.3.7)
- ATP + N-((R)-Pantothenoyl)-L-cysteine <=> this compound + (R)-4'-Phosphopantothenoyl-L-cysteine (R04391, EC 2.7.1.33)
- ATP + [Isocitrate dehydrogenase (NADP+)] <=> this compound + [Isocitrate dehydrogenase (NADP+)] phosphate (R04401, EC 2.7.11.5)
- ATP + Low-density lipoprotein L-serine <=> this compound + Low-density lipoprotein O-phospho-L-serine (R04403, EC 2.7.11.29)
- ATP + 5-(2-Hydroxyethyl)-4-methylthiazole <=> this compound + 4-Methyl-5-(2-phosphooxyethyl)thiazole (R04448, EC 2.7.1.50)
- ATP + 5'-Phosphoribosyl-N-formylglycinamide + L-Glutamine + H2O <=> this compound + Orthophosphate + 2-(Formamido)-N1-(5'-phosphoribosyl)acetamidine + L-Glutamate (R04463, EC 6.3.5.3)
- 1-Phosphatidyl-1D-myo-inositol 3-phosphate + 2 ATP <=> Phosphatidylinositol-3,4,5-trisphosphate + 2 this compound (R04504)
- ATP + 4-Amino-2-methyl-5-(phosphooxymethyl)pyrimidine <=> this compound + 4-Amino-5-hydroxymethyl-2-methylpyrimidine diphosphate (R04509, EC 2.7.4.7)
- ATP + 1-Phosphatidyl-D-myo-inositol 4,5-bisphosphate <=> this compound + Phosphatidylinositol-3,4,5-trisphosphate (R04545, EC 2.7.1.153)
- ATP + [Hydroxymethylglutaryl-CoA reductase (NADPH)] <=> this compound + [Hydroxymethylglutaryl-CoA reductase (NADPH)] phosphate (R04555, EC 2.7.11.31)
- ATP + UDP-N-acetylmuramoyl-L-alanyl-gamma-D-glutamyl-L-lysine + D-Alanyl-D-alanine <=> this compound + Orthophosphate + UDPMurNAc(oyl-L-Ala-D-gamma-Glu-L-Lys-D-Ala-D-Ala) (R04573, EC 6.3.2.10)
- ATP + Dephospho-[[hydroxymethylglutaryl-CoA reductase (NADPH)]kinase] <=> this compound + [[Hydroxymethylglutaryl-CoA reductase (NADPH)]kinase] (R04589, EC 2.7.11.3)
- ATP + 1-(5-Phospho-D-ribosyl)-5-amino-4-imidazolecarboxylate + L-Aspartate <=> this compound + Orthophosphate + 1-(5'-Phosphoribosyl)-5-amino-4-(N-succinocarboxamide)-imidazole (R04591, EC 6.3.2.6)
- ATP + UDP-N-acetylmuramoyl-L-alanyl-gamma-D-glutamyl-meso-2,6-diaminopimelate + D-Alanyl-D-alanine <=> this compound + Orthophosphate + UDP-N-acetylmuramoyl-L-alanyl-D-glutamyl-6-carboxy-L-lysyl-D-alanyl-D-alanine (R04617, EC 6.3.2.10)
- ATP + Lipid A disaccharide <=> this compound + 2,3,2'3'-Tetrakis(3-hydroxytetradecanoyl)-D-glucosaminyl-1,6-beta-D-glucosamine 1,4'-bisphosphate (R04657, EC 2.7.1.130)
- ATP + Detyrosinated alpha-tubulin + L-Tyrosine <=> alpha-Tubulin + this compound + Orthophosphate (R04730, EC 6.3.2.25)
- ATP + beta-D-Fructose 6-phosphate <=> this compound + beta-D-Fructose 1,6-bisphosphate (R04779, EC 2.7.1.11)
- ATP + Adenylyl selenate <=> this compound + 3'-Phosphoadenylyl selenate (R04928, EC 2.7.1.25)
- ATP + Undecaprenyl-diphospho-N-acetylmuramoyl-(N-acetylglucosamine)-L-alanyl-gamma-D-glutamyl-L-lysyl-D-alanyl-D-alanine + Ammonia <=> this compound + Orthophosphate + Undecaprenyl-diphospho-N-acetylmuramoyl-(N-acetylglucosamine)-L-alanyl-D-isoglutaminyl-L-lysyl-D-alanyl-D-alanine (R05030, EC 6.3.5.13)
- 16 ATP + Nitrogen + 8 Reduced ferredoxin + 8 H+ + 16 H2O <=> 16 Orthophosphate + 16 this compound + 8 Oxidized ferredoxin + 2 Ammonia + Hydrogen (R05185, EC 1.18.6.1)

The compound described above: ADP
KEGG compound C00008
Also called: Adenosine 5'-diphosphate
